# L-cysteate sulfo-lyase
KEGG ortholog K17950
Symbol: cuyA
EC: 4.4.1.25

Reactions catalysed
* L-Cysteate + H2O <=> Pyruvate + HSO3- + Ammonia (R07634)
* D-Cysteate + H2O <=> Pyruvate + HSO3- + Ammonia (R13759)

Pathways
* Cysteine and methionine metabolism (map00270)
* Metabolic pathways (map01100)

Functional classification
* Enzymes > 4. Lyases > 4.4  Carbon-sulfur lyases > 4.4.1  Carbon-sulfur lyases (only sub-subclass identified to date) > 4.4.1.25  L-cysteate sulfo-lyase

Cross-references
* COG: COG2515
* GO: 0034011

References
* Denger K et al. L-cysteate sulpho-lyase, a widespread pyridoxal 5'-phosphate-coupled desulphonative enzyme purified from Silicibacter pomeroyi DSS-3(T). Biochem J 394:657-64 (2006) doi:10.1042/BJ20051311
